Pathway: NAD(+) biosynthesis
Organism: Neisseria gonorrhoeae (strain NCCP11945)

Class: Cofactor biosynthesis

Sub-pathway: nicotinate D-ribonucleotide from nicotinate
Step 1 of 1: Nicotinate phosphoribosyltransferase, gene pncB (NGK_0833), UniProt B4RL23, EC 6.3.4.21
  5-phospho-alpha-D-ribose 1-diphosphate + nicotinate + ATP + H2O = nicotinate beta-D-ribonucleotide + ADP + phosphate + diphosphate [RHEA:36163]
  Function: Catalyzes the synthesis of beta-nicotinate D-ribonucleotide from nicotinate and 5-phospho-D-ribose 1-phosphate at the expense of ATP.
  Evidence for the pathway: by sequence model

Sub-pathway: deamido-NAD(+) from nicotinate D-ribonucleotide
Step 1 of 1: Probable nicotinate-nucleotide adenylyltransferase, gene nadD (NGK_2542), UniProt B4RR84, EC 2.7.7.18
  nicotinate beta-D-ribonucleotide + ATP + H(+) = deamido-NAD(+) + diphosphate [RHEA:22860]
  Function: Catalyzes the reversible adenylation of nicotinate mononucleotide (NaMN) to nicotinic acid adenine dinucleotide (NaAD).
  Evidence for the pathway: by sequence model
